YdfD/YisV regulon
Clostridium kluyveri DSM 555, RegPrecise 3

Biological process: Metabolite transport
Regulator family: GntR/MocR
Regulator locus tag: CKL_2224
Regulog: YdfD/YisV - Clostridia-1
Regulator type: Transcription factor
Regulation mode: repressor (activator)
Size: 1 genes in 1 operons
Method: comparative genomics reconstruction; positions are relative to the first gene's start codon

Regulated operons:
Operon yisU
  Site: TGGTTGG-(17)-TGGATGG at -116 (score 8.1)
  yisU (CKL_2223): Hypothetical efflux transporter, LysE family
